A properly functioning immune system is vital for an organism's wellbeing. Immune tolerance is a critical feature of the immune system that allows immune cells to mount effective responses against exogenous pathogens such as viruses and bacteria, while preventing attack to self-tissues. Activation-induced cell death (AICD) in T lymphocytes, in which repeated stimulations of the T-cell receptor (TCR) lead to activation and then apoptosis of T cells, is a major mechanism for T cell homeostasis and helps maintain peripheral immune tolerance. Defects in AICD can lead to development of autoimmune diseases. Despite its importance, the regulatory mechanisms that underlie AICD remain poorly understood, particularly at an integrative network level. Here, we develop a dynamic multi-pathway model of the integrated TCR signalling network and perform model-based analysis to characterize the network-level properties of AICD. Model simulation and analysis show that amplified activation of the transcriptional factor NFAT in response to repeated TCR stimulations, a phenomenon central to AICD, is tightly modulated by a coupled positive-negative feedback mechanism. NFAT amplification is predominantly enabled by a positive feedback self-regulated by NFAT, while opposed by a NFAT-induced negative feedback via Carabin. Furthermore, model analysis predicts an optimal therapeutic window for drugs that help minimize proliferation while maximize AICD of T cells. Overall, our study provides a comprehensive mathematical model of TCR signalling and model-based analysis offers new network-level insights into the regulation of activation-induced cell death in T cells

Model is encoded by Johannes and submitted to BioModels by Ahmad Zyoud.
Publication: Coupled feedback regulation of nuclear factor of activated T-cells (NFAT) modulates activation-induced cell death of T cells. | Shin SY, Kim MW, Cho KH, Nguyen LK | Scientific reports , 7/ 2019 , Volume 9 , Issue 1 , pages: 10637 , PubMed ID: 31337782 | Department of Biochemistry and Molecular Biology, School of Biomedical Sciences, Monash University, Clayton, Victoria, 3800, Australia. | A properly functioning immune system is vital for an organism's wellbeing. Immune tolerance is a critical feature of the immune system that allows immune cells to mount effective responses against exogenous pathogens such as viruses and bacteria, while preventing attack to self-tissues. Activation-induced cell death (AICD) in T lymphocytes, in which repeated stimulations of the T-cell receptor (TCR) lead to activation and then apoptosis of T cells, is a major mechanism for T cell homeostasis and helps maintain peripheral immune tolerance. Defects in AICD can lead to development of autoimmune diseases. Despite its importance, the regulatory mechanisms that underlie AICD remain poorly understood, particularly at an integrative network level. Here, we develop a dynamic multi-pathway model of the integrated TCR signalling network and perform model-based analysis to characterize the network-level properties of AICD. Model simulation and analysis show that amplified activation of the transcriptional factor NFAT in response to repeated TCR stimulations, a phenomenon central to AICD, is tightly modulated by a coupled positive-negative feedback mechanism. NFAT amplification is predominantly enabled by a positive feedback self-regulated by NFAT, while opposed by a NFAT-induced negative feedback via Carabin. Furthermore, model analysis predicts an optimal therapeutic window for drugs that help minimize proliferation while maximize AICD of T cells. Overall, our study provides a comprehensive mathematical model of TCR signalling and model-based analysis offers new network-level insights into the regulation of activation-induced cell death in T cells.

Format: SBML (L2V4)

Annotations: isDescribedBy (1 statement); PubMed 31337782; hasTaxon (1 statement); Taxonomy Homo sapiens; hasProperty (2 statements); Mathematical Modelling Ontology Ordinary differential equation model; NCIt Immune System; occursIn (1 statement); Brenda Tissue Ontology T-lymphocyte

This describes Shin2019- Regulation of nuclear factor of activated T-cells (NFAT) (BioModels MODEL2003200002).